Proposed mechanism for the action of A-II and Kir3.4 mutations affecting the selectivity filter function on aldosterone secretion
Minireview: Potassium Channels and Aldosterone Dysregulation: Is Primary Aldosteronism a Potassium Channelopathy?. Celso E. Gomez-Sanchez, et al. Endocrinology. 2014 Jan;155(1):47-55. PMC5398635, F1

Proposed mechanism for the action of A-II and Kir3.4 mutations affecting the selectivity filter function on aldosterone secretion. A, Baseline. Adrenal ZG cells are hyperpolarized primarily through the activity of the TASK-1 and/or TASK-3 potassium channel and Kir3.4 channels. B, A-II stimulation. A-II depolarizes the ZG cell by blocking the activity of the TASK-1 and/or TASK-3 and Kir3.4 channels. This results in opening of calcium channels, stimulating the calcium calmodulin pathway, resulting in increased expression of the CYP11B2 and decreased expression of the Kir3.4 channel at the mRNA and protein level. C, Kir3.4 mutation. Presence of a copy of a mutated Kir3.4 potassium channel at the selectivity filter results in an increase in intracellular sodium, membrane depolarization, and mobilization of calcium, resulting an increase in the expression of the CYP11B2 enzyme and synthesis of aldosterone.

Possible Homo sapiens genes, matched automatically to the figure's text: KCNJ5, BRD2, KCNJ3, KCNK3, CYP2B6
